Reaction: H(+) (MNXM1) + NADPH (MNXM738702) + 7-dehydrodesmosterol (MNXM941) = NADP(+) (MNXM5) + desmosterol (MNXM730572)
Mass and charge balanced.
Compounds:
- H(+) (MNXM1; mnx:PROTON), H, charge 1, SMILES [H+]
- NADPH (MNXM738702; chebi:57783), C21H26N7O17P3, charge -4, SMILES NC(=O)C1=CN([C@@H]2O[C@H](COP(=O)([O-])OP(=O)([O-])OC[C@H]3O[C@@H](N4C=NC5=C4N=CN=C5N)[C@H](OP(=O)([O-])[O-])[C@@H]3O)[C@@H](O)[C@H]2O)C=CC1
- 7-dehydrodesmosterol (MNXM941; chebi:27910), C27H42O, charge 0, SMILES CC(C)=CCC[C@@H](C)[C@H]1CC[C@H]2C3=CC=C4C[C@@H](O)CC[C@]4(C)[C@H]3CC[C@]12C
- NADP(+) (MNXM5; chebi:58349), C21H25N7O17P3, charge -3, SMILES NC(=O)C1=CC=C[N+]([C@@H]2O[C@H](COP(=O)([O-])OP(=O)([O-])OC[C@H]3O[C@@H](N4C=NC5=C4N=CN=C5N)[C@H](OP(=O)([O-])[O-])[C@@H]3O)[C@@H](O)[C@H]2O)=C1
- desmosterol (MNXM730572; chebi:17737), C27H44O, charge 0, SMILES CC(C)=CCC[C@@H](C)[C@H]1CC[C@H]2[C@@H]3CC=C4C[C@@H](O)CC[C@]4(C)[C@H]3CC[C@]12C

The same reaction in each source database:
- BiGG: Nicotinamide adenine dinucleotide phosphate + Desmosterol; 3beta-cholesta-5,24-dien-3-ol = H+ + Nicotinamide adenine dinucleotide phosphate - reduced + 7-Dehydrodesmosterol
- MetaCyc: desmosterol + NADP+ <= 7-dehydrodesmosterol + NADPH + H+
- Rhea: 7-dehydrodesmosterol + NADPH + H(+) = desmosterol + NADP(+)
- ModelSEED: NADP + Desmosterol = NADPH + H+ + 7-Dehydrodesmosterol
- VMH: h + Nicotinamide adenine dinucleotide phosphate - reduced + 7-dehydrodesmosterol => Nicotinamide adenine dinucleotide phosphate + desmosterol

Names: 7-dehydrocholesterol reductase; 7-Dehydrocholesterol Reductase; RXN66-27.c; RXN66-27.r
EC numbers: 1.3.1.21 (7-dehydrocholesterol reductase)
Source identifiers: BiGG DHCR71r, BiGG RE2410C, MetaCyc RXN66-27, Rhea 46740, ModelSEED rxn26888, ModelSEED rxn26889, VMH DHCR71r, VMH RE2410C, VMH RE2410N
MetaNetX MNXR97383
